MNXR130626: phenylalanine ammonia-lyase

Reaction: 3-Chloro-trans-cinnamate + NH4(+) = 3-chloro-L-phenylalanine
Mass and charge balanced.
Compounds:
- 3-Chloro-trans-cinnamate (MNXM166144; sabiorkM:26720), C9H6ClO2, charge -1, SMILES O=C([O-])/C=C/C1=CC(Cl)=CC=C1
- NH4(+) (MNXM729302; chebi:28938), H4N, charge 1, SMILES [H][N+]([H])([H])[H]
- 3-chloro-L-phenylalanine (MNXM36370; chebi:49597), C9H10ClNO2, charge 0, SMILES N[C@@H](CC1=CC=CC(Cl)=C1)C(=O)O
EC numbers: 4.3.1.24 (phenylalanine ammonia-lyase)

The same reaction in each source database:
- SABIO-RK 11593: 3-Chloro-L-phenylalanine = NH3 + 3-Chloro-trans-cinnamate
